Reaction: UDP-2-acetamido-2,6-dideoxy-beta-L-arabino-hexul-4-ose + H2O = UDP-N-acetyl-alpha-D-glucosamine
Not balanced or not checked.

The same reaction in each source database:
- BiGG: H2O H2O + UDP-2-acetamido-2,6-dideoxy-beta-L-arabino-hexul-4-ose = UDP-N-acetyl-D-glucosamine

Names: UDP-N-acetylglucosamine 4,6-dehydratase (configuration-inverting)

Source identifiers: BiGG UDPACGLUDH
MetaNetX MNXR163186
